# UDP-glucose 4,6-hydro-lyase (UDP-4-dehydro-6-deoxy-D-glucose-forming)
KEGG reaction R00293

[Equation]
UDP-glucose <=> UDP-4-dehydro-6-deoxy-D-glucose + H2O

[Compounds]
- H2O (C00001, H2O)
- UDP-glucose (C00029, C15H24N2O17P2)
- UDP-4-dehydro-6-deoxy-D-glucose (C04089, C15H22N2O16P2)

[Substrate-product pairs]
- UDP-glucose / UDP-4-dehydro-6-deoxy-D-glucose (RC00402)

[Pathways]
- Biosynthesis of various nucleotide sugars (map00541)
- Metabolic pathways (map01100)
- Biosynthesis of nucleotide sugars (map01250)

[Modules]
- UDP-L-Rha biosynthesis, UDP-Glc => UDP-L-Rha (M01021)

[Enzymes]
- UDP-glucose 4,6-dehydratase (EC 4.2.1.76)

[Orthologs]
- UDP-glucose 4,6-dehydratase (RHM, K12450): Arabidopsis MUM4, RHM1, RHM3

[Cross-references]
- RHEA: 21503
